UMP(out) + UDP-N-acetyl-alpha-D-glucosamine(in) = UMP(in) + UDP-N-acetyl-alpha-D-glucosamine(out)
Rhea reaction RHEA:72695

Left side:
- UMP [uridine 5'-monophosphate(2−)] (outside): CHEBI:57865; formula C9H11N2O9P, charge -2; SMILES O=c1ccn([C@@H]2O[C@H](COP(=O)([O-])[O-])[C@@H](O)[C@H]2O)c(=O)[nH]1
- UDP-N-acetyl-alpha-D-glucosamine [UDP-N-acetyl-α-D-glucosamine(2−)] (inside): CHEBI:57705; formula C17H25N3O17P2, charge -2; SMILES CC(=O)N[C@H]1[C@@H](OP(=O)([O-])OP(=O)([O-])OC[C@H]2O[C@@H](n3ccc(=O)[nH]c3=O)[C@H](O)[C@@H]2O)O[C@H](CO)[C@@H](O)[C@@H]1O
Right side:
- UMP [uridine 5'-monophosphate(2−)] (inside): CHEBI:57865; formula C9H11N2O9P, charge -2; SMILES O=c1ccn([C@@H]2O[C@H](COP(=O)([O-])[O-])[C@@H](O)[C@H]2O)c(=O)[nH]1
- UDP-N-acetyl-alpha-D-glucosamine [UDP-N-acetyl-α-D-glucosamine(2−)] (outside): CHEBI:57705; formula C17H25N3O17P2, charge -2; SMILES CC(=O)N[C@H]1[C@@H](OP(=O)([O-])OP(=O)([O-])OC[C@H]2O[C@@H](n3ccc(=O)[nH]c3=O)[C@H](O)[C@@H]2O)O[C@H](CO)[C@@H](O)[C@@H]1O
Reaction SMILES (left to right): O=C1C=CN([C@@H]2O[C@H](COP(=O)([O-])[O-])[C@@H](O)[C@H]2O)C(=O)N1.CC(=O)N[C@H]1[C@@H](OP(=O)([O-])OP(=O)([O-])OC[C@H]2O[C@@H](N3C=CC(=O)NC3=O)[C@H](O)[C@@H]2O)O[C@H](CO)[C@@H](O)[C@@H]1O>>O=C1C=CN([C@@H]2O[C@H](COP(=O)([O-])[O-])[C@@H](O)[C@H]2O)C(=O)N1.CC(=O)N[C@H]1[C@@H](OP(=O)([O-])OP(=O)([O-])OC[C@H]2O[C@@H](N3C=CC(=O)NC3=O)[C@H](O)[C@@H]2O)O[C@H](CO)[C@@H](O)[C@@H]1O
Status: approved, transport across a membrane, chemically balanced.
Cross-references: Reactome R-HSA-741450.2; Reactome R-HSA-744231.4

Enzymes curated in Swiss-Prot (27 proteins, 9 organisms):
- Homo sapiens (Human): SLC35A2, UDP-galactose translocator (P78381; experimental; PMID:12682060); SLC35D4, UDP-N-acetylglucosamine transporter SLC35D4 (Q24JQ0; curator inference; PMID:37890669); SLC35D2, Nucleotide sugar transporter SLC35D2 (Q76EJ3; curator inference; PMID:15082721, PMID:15607426); SLC35G3, Solute carrier family 35 member G3 (Q8N808; by similarity); SLC35A5, UDP-sugar transporter protein SLC35A5 (Q9BS91; curator inference; PMID:2322548, PMID:30641943); SLC35D1, Nucleotide sugar transporter SLC35D1 (Q9NTN3; experimental; PMID:31423530); SLC35A3, UDP-N-acetylglucosamine transporter (Q9Y2D2; experimental; PMID:10393322)
- Mus musculus (Mouse): Slc35d1, Nucleotide sugar transporter SLC35D1 (A2AKQ0; by similarity); Slc35d4, UDP-N-acetylglucosamine transporter SLC35D4 (Q3UME2; by similarity); Slc35g3, Solute carrier family 35 member G3 (Q5F297; curator inference; PMID:41222000); Slc35d2, Nucleotide sugar transporter SLC35D2 (Q762D5; by similarity); Slc35a3, UDP-N-acetylglucosamine transporter (Q8R1T4; experimental; PMID:31118275); Slc35a5, UDP-sugar transporter protein SLC35A5 (Q921R7; by similarity); Slc35a2, UDP-galactose translocator (Q9R0M8; by similarity)
- Bos taurus (Bovine): SLC35D2, Nucleotide sugar transporter SLC35D2 (A2VE55; by similarity); SLC35A5, UDP-sugar transporter protein SLC35A5 (A6QPI1; by similarity); SLC35A2, UDP-galactose translocator (Q58DA6; by similarity); SLC35A3, UDP-N-acetylglucosamine transporter (Q6YC49; by similarity)
- Canis lupus familiaris (Dog) (Canis familiaris): SLC35A2, UDP-galactose translocator (Q8WMS0; by similarity)
- Danio rerio (Zebrafish) (Brachydanio rerio): slc35a5, UDP-sugar transporter protein SLC35A5 (Q90X48; by similarity)
- Pan paniscus (Pygmy chimpanzee) (Bonobo): SLC35G3, Solute carrier family 35 member G3 (Q0Q7V0; by similarity)
- Pongo abelii (Sumatran orangutan) (Pongo pygmaeus abelii): SLC35A5, UDP-sugar transporter protein SLC35A5 (Q5R4D7; by similarity); SLC35D2, Nucleotide sugar transporter SLC35D2 (Q5RDC9; by similarity)
- Rattus norvegicus (Rat): Slc35g3, Solute carrier family 35 member G3 (B0K004; by similarity); Slc35a3, UDP-N-acetylglucosamine transporter (Q6AXR5; by similarity)
- Xenopus laevis (African clawed frog): slc35d4, UDP-N-acetylglucosamine transporter SLC35D4 homolog (A1L3G4; by similarity); slc35a5, UDP-sugar transporter protein SLC35A5 (Q6DCG9; by similarity)

Literature: PMID:31118275, PMID:10393322, PMID:17599910, PMID:12682060, PMID:31423530, PMID:2322548
